Reaction: Triacylglycerol (16:1(9Z)/16:1(9Z)/18:1(9Z)) (MNXM1094196) + H2O (WATER) = (9Z)-octadecenoate (MNXM1364393) + 1,2-Diacyl-sn-glycerol (dihexadec-9-enoyl, n-C16:1) (MNXM3774)
Not balanced or not checked.
Compounds:
- Triacylglycerol (16:1(9Z)/16:1(9Z)/18:1(9Z)) (MNXM1094196; biggM:tag1619Z1619Z1819Z)
- H2O (WATER; mnx:WATER), H2O, charge 0, SMILES [H]O[H]
- (9Z)-octadecenoate (MNXM1364393; chebi:30823), C18H33O2, charge -1, SMILES CCCCCCCC/C=C\CCCCCCCC(=O)[O-]
- 1,2-Diacyl-sn-glycerol (dihexadec-9-enoyl, n-C16:1) (MNXM3774; biggM:12dgr161), C35H64O5, charge 0, SMILES CCCCCCC=CCCCCCCCC(=O)OCC(CO)OC(=O)CCCCCCCC=CCCCCCC

The same reaction in each source database:
- BiGG: 1,2-Diacyl-sn-glycerol (dihexadec-9-enoyl, n-C16:1) + H+ + Octadecenoate (n-C18:1) = H2O H2O + Triacylglycerol (16:1(9Z)/16:1(9Z)/18:1(9Z))

Names: Triacylglycerol acylhydrolase (16:1(9Z)/16:1(9Z)/18:1(9Z))

Source identifiers: BiGG TAGAH_HDE_HDE_OLE_c
MetaNetX MNXR162838
